# tenellin biosynthesis cytochrome P450 monooxygenase
KEGG ortholog K21296
Symbol: TENB
